Drug group: Halofuginone
KEGG drug group DG02890

Members:
* D08034  Halofuginone (INN)
* D04413  Halofuginone hydrobromide (USAN)
